A drug

Properties:
Formula: C20H21N5O6
Exact mass: 427.1492
Mol weight: 427.41

Efficacy:
Antineoplastic, Antimetabolite

Targets:
TYMS
DHFR
GART

Pathways of the targets:
Purine metabolism (hsa00230)
One carbon pool by folate (hsa00670)
Folate biosynthesis (hsa00790)

Class:
Antineoplastic
DG02018  Antimetabolite
DG01978  Folic acid analog

This drug is Pemetrexed (INN).
KEGG drug D07472
Also called: Alimta (TN); Pemetrexed (TN); Pemfexy (TN)

Classification:
Anatomical Therapeutic Chemical (ATC) classification > L ANTINEOPLASTIC AND IMMUNOMODULATING AGENTS > L01 ANTINEOPLASTIC AGENTS > L01B ANTIMETABOLITES > L01BA Folic acid analogues > L01BA04 Pemetrexed
USP drug classification > Antineoplastics > Antimetabolites > Pemetrexed
Drug groups > Antineoplastic > DG02018  Antimetabolite > DG01978  Folic acid analog > DG00682  Pemetrexed
Drug classes > Antineoplastic > DG02018  Antimetabolite
Target-based classification of drugs > Enzymes > Oxidoreductases (EC1) > Dihydrofolate reductase > DHFR
Target-based classification of drugs > Enzymes > Transferases (EC2) > Methyltransferases > TYMS
Target-based classification of drugs > Enzymes > Ligases (EC6) > GART > GART
New drug approvals in Europe [br08329.html] > European public assessment reports (EPAR) authorised medicine

Comment:
ATC code: L01BA04
Chemical structure group: DG00682
Product (DG00682): D07472<US> D03828<US> D06503<JP/US> D10596<JP/US> D13147<US>

Cross-references:
CAS: 137281-23-3
PubChem: 96024434
ChEBI: 63616
PDB-CCD: LYA[PDBj]
LigandBox: D07472
NIKKAJI: J696.080D
